Spermidine biosynthesis in Dictyostelium discoideum (Social amoeba)

Class: Amine and polyamine biosynthesis

Sub-pathway: spermidine from putrescine
Step 1 of 1: Spermidine synthase, gene spsA, UniProt Q9XY92, EC 2.5.1.16
  S-adenosyl 3-(methylsulfanyl)propylamine + putrescine = S-methyl-5'-thioadenosine + spermidine + H(+) [RHEA:12721]
